Ceramide synthesis pathways
New role for ceramide in hypoxia and insulin resistance. Qing-Song Xia, et al. World J Gastroenterol. 2020 May 14;26(18):2177-2186. PMC7235208, F2

Ceramide synthesis pathways. Ceramides are synthesize through three ways, namely, de novo pathway, salvage pathway, and sphingomyelinase pathway. The de novo synthesis of ceramide commences with the condensation of serine and palmitate via action of serine palmitoyl-coenzyme A acyltransferase, followed by the continuous action of 3-keto-dihydrosphingosine reductase, dihydroceramide synthases, and dihydroceramide desaturase. In the sphingomyelinase pathway, ceramide can be produced from hydrolysis of sphingomyelin through the action of either acid or neutral sphingomyelinase, and ceramide also can synthesize sphingomyelin through the action of sphingomyelin synthase. The salvage pathway is more complex than the other two pathways. Glucosylceramide, complex sphingolipids, sphingosine, and sphingomyelin can generate ceramide from the action of diverse enzymes such as glucosylceramide synthase, LASS, and sphingomyelinase. SPT: Serine palmitoyl-coenzyme A acyltransferase; SMase: Sphingomyelinase; GCS: Glucosylceramide synthase.
